Pathway figure: Demonstration of MEHHs’ phenolic acids regulating pathways in glucose metabolism
Paper: Research Progress on the Mechanism for Improving Glucose and Lipid Metabolism Disorders Using Phenolic Acid Components from Medicinal and Edible Homologous Plants. Miao Sun, et al. Molecules. 2024 Oct;29(20). PMC11510019, F2
Possible Homo sapiens genes, matched automatically to the figure's text: CGA, CHGA, SLC2A2, SLC2A4, PFKM, PFKFB3, AKT1, AKT2, AKT3, IARS1, IRS1, IRS2, IRS4, ATP8A2

Caption: A demonstration of MEHHs’ phenolic acids regulating pathways in glucose metabolism. The arrow (→) indicates enhancement, while the barred line (┤) signifies inhibition. Glucose metabolism encompasses the synthesis, cleavage, transport, and storage of glucose in living organisms, involving critical pathways such as glycolysis, the tricarboxylic acid cycle, and the processes of glycogen synthesis and breakdown, along with gluconeogenesis. MEHHs’ phenolic acids facilitate glucose uptake, inhibit gluconeogenesis, and enhance glycogen synthesis by increasing the expression or translocation of glucose transporters GLUT4 and GLUT2, thereby balancing blood glucose levels
